Candidate Homo sapiens genes, from OCR of the figure and alias matching: PSC, NANOG, NODAL, SOX17, FOXA2, CXCR4, HNF4A, PDX1, EGF, SOX9, PTF1A, MAFA
Candidate Mus musculus genes, from OCR of the figure and alias matching: Nanog, Nodal, Sox17, Foxa2, Cxcr4, Mp, Hnf4a, st, Pdx1, Egf, Sox9, Ptf1a, Mafa

Caption: Depicted are the different stages of mouse embryonic pancreas development in vivo (left), with darker shaded areas representing developmental intermediates that have been recapitulated in the directed differentiation of pluripotent stem cells (PSCs) to pancreatic beta cells in vitro (center). Critical signaling pathways that were identified in embryonic studies (center column, left) are activated or inhibited in these protocols using growth factors and small molecules (Pathway activators: Wnt, Wnt3a; Nodal, Activin A; FGF, FGF7 or FGF10; BMP, BMP4; GLP1, Exendin 4. Pathway inhibitors: PI3K, wortmannin; BMP, noggin; HH, cyclopamine; Notch, DAPT). Markers used to identify cells at the indicated developmental stages are shown to the right of the center column. Efficient differentiation is indicated by co-expression of these markers at the protein level in a high proportion of cells. Evolving iPSC technologies are currently being used for reprogramming patient-derived cells into autologous PSCs. When efficient, therapeutic-quality differentiation protocols are established, iPSCs converted to mature beta cells could be used for cell replacement therapy for people with diabetes (right column). PI3K, Phosphoinositide 3-kinase; RA, retinoic acid; HH, hedgehog; GLP1, glucagon-like peptide 1; d panc, dorsal pancreas; v panc, ventral pancreas. Schematics in the left panel have been adapted from previous reviews [, ] with permission.
Paper: CONVERTING HUMAN PLURIPOTENT STEM CELLS INTO BETA CELLS: RECENT ADVANCES AND FUTURE CHALLENGES. Christopher N. Mayhew, et al. Curr Opin Organ Transplant. ;15(1):54-60. PMC2832838, F1
Pathway figure: CONVERTING HUMAN PLURIPOTENT STEM CELLS INTO BETA CELLS: RECENT ADVANCES AND FUTURE CHALLENGES
